Organism: Homo sapiens
Source: DisGeNet, disease

Members (2):
HYLS1, KIF7

Category: HYDROLETHALUS SYNDROME 1